geranyl beta-primeveroside biosynthesis (MetaCyc pathway; reactions matched in BKMS-react)

1. UDP-glucose + geraniol = UDP + geranyl-beta-D-glucoside
   enzyme:  (EC 2.4.1); cyanohydrin beta-glucosyltransferase (EC 2.4.1.85)
   note: natural substrates
   ids: MetaCyc RXN-16939; SABIO-RK 13484; BRENDA BS378028
2. geranyl beta-D-glucopyranoside + UDP-alpha-D-xylose = geranyl beta-primeveroside + UDP + H+
   enzyme:  (EC 2.4.1)
   note: natural substrates
   ids: MetaCyc RXN-16940
Gene names in square brackets are Swiss-Prot proteins with that EC number.